L-lysine degradation II (L-pipecolate pathway)

Organisms with evidence: Arabidopsis thaliana, Homo sapiens, Pseudomonas putida, Fusarium incarnatum, Fusarium fujikuroi, Rattus norvegicus, Saccharomyces cerevisiae, Thermus thermophilus, Pseudomonas putida KT2440
Source: MetaCyc
The source copy stores no step order; order and directions below are inferred from shared metabolites.

Identifier: PWY66-425
Pathway class: L-lysine Degradation
Expected taxonomic range: Mammalia

Reaction steps:
1. L-lysine + 2-oxoglutarate <=> 6-amino-2-oxohexanoate + L-glutamate (EC 2.6.1.-; RXN66-565)
   enzyme: lysine aminotransferase [Arabidopsis thaliana], encoded by ALD1 (At2g13810); cofactors: pyridoxal 5'-phosphate; activated by L-pipecolate
2. L-lysine + H2O + oxygen => 6-amino-2-oxohexanoate + ammonium + hydrogen peroxide (EC 1.4.3.14; L-LYSINE-OXIDASE-RXN)
   enzyme: L-lysine α-oxidase, gene not recorded (protein L-lysine α-oxidase subunit); cofactors: FAD; inhibited by Zn2+, p-chloromercuribenzoate, Hg2+, Cu2+, Co2+, 6-aminohexanoate, cadaverine, putrescine, 1,6-diaminohexane
3. 6-amino-2-oxohexanoate <=> H+ + 1-piperideine-2-carboxylate + H2O (RXN-8172; spontaneous)
   follows step 1
4. 1-piperideine-2-carboxylate + NAD(P)H + 2 H+ => L-pipecolate + NAD(P)+ (EC 1.5.1.1; RXN-8166)
   enzyme: 1-piperideine-2-carboxylate reductase, gene not recorded; activated by L-pipecolate
   enzyme: ketimine reductase [Homo sapiens], encoded by CRYM (Q14894)
   enzyme: delta1-piperideine-2-carboxylate reductase [Arabidopsis thaliana], encoded by SARD4
   enzyme: delta1-piperideine-2-carboxylate reductase [Pseudomonas putida], encoded by dpkA (Q88GX6); located in inner membrane (sensu Gram-negative Bacteria)
5. 1-piperideine 6-carboxylate + NADPH + 2 H+ => L-pipecolate + NADP+ (EC 1.5.1.-; RXN-16267)
   enzyme: 1-piperideine 6-carboxylate reductase [Fusarium incarnatum], encoded by APS3 (D2IKN6)
   enzyme: tetrahydropiperidine-2-carboxylate reductase [Homo sapiens], encoded by PYCR1 (P32322); inhibited by NADP+ (competitive)
   enzyme: L-piperideine 6-carboxylate reductase [Gibberella fujikuroi], encoded by APF3 (FFUJ_00013)
   follows step 6
6. L-pipecolate + oxygen => H+ + 1-piperideine 6-carboxylate + hydrogen peroxide (EC 1.5.3.7; L-PIPECOLATE-OXIDASE-RXN)
   enzyme: L-pipecolate oxidase [Homo sapiens], encoded by PIPOX (Q8N6Z6); located in peroxisome
   enzyme: pipecolate oxidase [Pseudomonas putida], encoded by amaA (Q88CC4); cofactors: FAD; located in membrane
   follows step 4
7. 1-piperideine 6-carboxylate + NAD(P)+ + 2 H2O => L-2-aminoadipate + NAD(P)H + H+ (EC 1.2.1.31; RXN-10855)
   enzyme: alpha-aminoadipic semialdehyde dehydrogenase [Homo sapiens], encoded by ALDH7A1 (P49419)
8. L-2-aminoadipate + 2-oxoglutarate <=> 2-oxoadipate + L-glutamate (EC 2.6.1.39; 2-AMINOADIPATE-AMINOTRANSFERASE-RXN)
   enzyme: α-aminoadipate aminotransferase [Rattus norvegicus], encoded by Aadat (Q64602); cofactors: pyridoxal 5'-phosphate
   enzyme: 2-aminoadipatee:2-oxoglutarate aminotransferase [Saccharomyces cerevisiae], encoded by ARO8 (YGL202W); cofactors: pyridoxal 5'-phosphate
   enzyme: 2-aminoadipate-2-oxoglutarate aminotransferase [Homo sapiens], encoded by AADAT (Q8N5Z0); cofactors: pyridoxal 5'-phosphate
   enzyme: L-2-aminoadipate aminotransferase [Thermus thermophilus], encoded by lysN (Q5SL82)
   enzyme: 2-aminoadipatee:2-oxoglutarate aminotransferase [Pseudomonas putida], encoded by Q88FI7 (PP_4108); located in cytosol
9. 2-oxoadipate + NAD+ + coenzyme A => CO2 + NADH + glutaryl-CoA (EC 1.2.1.105; 2-KETO-ADIPATE-DEHYDROG-RXN)
   enzyme: 2-oxoadipate dehydrogenase [Homo sapiens], encoded by DHTKD1 (Q96HY7)

Genes (16): ALD1, CRYM, SARD4, dpkA, APS3, PYCR1, APF3, PIPOX, amaA, ALDH7A1, Aadat, ARO8, AADAT, lysN, Q88FI7, DHTKD1
